Ortholog: AP-4 complex subunit beta-1
KEGG ortholog K12401
Symbol: AP4B1

Pathways
  Lysosome (map04142)

Diseases
  Hereditary spastic paraplegia (H00266)

Functional classification
  KEGG Orthology (KO) > Brite Hierarchies > Protein families: genetic information processing > Membrane trafficking
  Membrane trafficking > Endosome - Golgi transport > Others > AP-4 complex

Genes in model organisms
  Homo sapiens (human): AP4B1
  Mus musculus (house mouse): Ap4b1
  Rattus norvegicus (rat): Ap4b1
  Danio rerio (zebrafish): ap4b1

Cross-references
  TC: 9.B.278.1.5

References
  Dell'Angelica EC et al. AP-4, a novel protein complex related to clathrin adaptors. J Biol Chem 274:7278-85 (1999) doi:10.1074/jbc.274.11.7278
